Ubiquinone biosynthesis in Salmonella agona (strain SL483)

Class: Cofactor biosynthesis

Member: 4-hydroxybenzoate octaprenyltransferase, gene ubiA (SeAg_B4491), UniProt B5F1Q3, EC 2.5.1.39
  all-trans-octaprenyl diphosphate + 4-hydroxybenzoate = 4-hydroxy-3-(all-trans-octaprenyl)benzoate + diphosphate [RHEA:27782]
  Cofactors: Mg(2+)
  Location: Cell inner membrane; Multi-pass membrane protein
  Evidence for the pathway: by sequence model
Member: Chorismate pyruvate-lyase, gene ubiC (SeAg_B4490), UniProt B5F1Q2, EC 4.1.3.40
  chorismate = 4-hydroxybenzoate + pyruvate [RHEA:16505]
  Location: Cytoplasm
  Evidence for the pathway: by sequence model
Member: Ubiquinone/menaquinone biosynthesis C-methyltransferase UbiE, gene ubiE (SeAg_B4201), UniProt B5EZU8, EC 2.1.1.163, 2.1.1.201
  a 2-demethylmenaquinol + S-adenosyl-L-methionine = a menaquinol + S-adenosyl-L-homocysteine + H(+) [RHEA:42640]
  a 2-methoxy-6-(all-trans-polyprenyl)benzene-1,4-diol + S-adenosyl-L-methionine = a 5-methoxy-2-methyl-3-(all-trans-polyprenyl)benzene-1,4-diol + S-adenosyl-L-homocysteine + H(+) [RHEA:28286]
  Evidence for the pathway: by sequence model
Member: Ubiquinone biosynthesis O-methyltransferase, gene ubiG (SeAg_B2412), UniProt B5EYW1, EC 2.1.1.222, 2.1.1.64
  a 3-demethylubiquinol + S-adenosyl-L-methionine = a ubiquinol + S-adenosyl-L-homocysteine + H(+) [RHEA:44380]
  a 3-(all-trans-polyprenyl)benzene-1,2-diol + S-adenosyl-L-methionine = a 2-methoxy-6-(all-trans-polyprenyl)phenol + S-adenosyl-L-homocysteine + H(+) [RHEA:31411]
  Evidence for the pathway: by sequence model
Regulator: Probable protein kinase UbiB, gene ubiB (SeAg_B4203), UniProt B5EZV0, EC 2.7.-.-
  Location: Cell inner membrane; Multi-pass membrane protein
  Function: Is probably a protein kinase regulator of UbiI activity which is involved in aerobic coenzyme Q (ubiquinone) biosynthesis.
